RHEA:87907: 6-hydroxyflavone + ATP + H2O = flavone 6-O-phosphate + AMP + phosphate + 2 H(+)

Left side:
- 6-hydroxyflavone: CHEBI:34472; formula C15H10O3, charge 0
- ATP [ATP(4−)]: CHEBI:30616; formula C10H12N5O13P3, charge -4; SMILES Nc1ncnc2c1ncn2[C@@H]1O[C@H](COP(=O)([O-])OP(=O)([O-])OP(=O)([O-])[O-])[C@@H](O)[C@H]1O
- H2O [water]: CHEBI:15377; formula H2O, charge 0; SMILES O
Right side:
- flavone 6-O-phosphate [flavone 6-O-phosphate(2-)]: CHEBI:747506; formula C15H9O6P, charge -2
- AMP [adenosine 5'-monophosphate(2−)]: CHEBI:456215; formula C10H12N5O7P, charge -2; SMILES Nc1ncnc2c1ncn2[C@@H]1O[C@H](COP(=O)([O-])[O-])[C@@H](O)[C@H]1O
- phosphate [hydrogenphosphate]: CHEBI:43474; formula HO4P, charge -2; SMILES O=P([O-])([O-])O
- 2 x H(+) [hydron]: CHEBI:15378; formula H, charge 1; SMILES [H+]
Status: approved, chemically balanced.
Cross-references: MetaCyc RXN-25712
Comment: Published in: Hsu, C., Tsai, H.Y., Chen, S.D., Chang, C.F. and Su, N.W. Molecular insights into a promiscuous dikinase catalyzing monophosphorylation of structurally diverse natural polyphenols. ACS Catalysis 15 (2025) 13179–13191. DOI:10.1021/acscatal.5c03147

Literature: PMID:36084586
